MNXR165012: glucoside 3-dehydrogenase (cytochrome c)

Reaction: D-glucose + 2 an oxidized c-type cytochrome = 2 H(+) + 3-dehydro-D-glucose + 2 a reduced c-type cytochrome
Mass and charge balanced.
Compounds:
- D-glucose (MNXM1364061; chebi:4167), C6H12O6, charge 0, SMILES OC[C@H]1OC(O)[C@H](O)[C@@H](O)[C@@H]1O
- an oxidized c-type cytochrome (MNXM230; metacycM:Cytochromes-C-Oxidized), C34H32FeN4O4S2*2, charge -1, SMILES [*]SC(C)C1=C(C)C2=CC3=C(C(C)S[*])C(C)=C4C=C5C(C)=C(CCC(=O)[O-])C6=[N+]5[Fe-]5(N7C(=CC1=[N+]25)C(C)=C(CCC(=O)[O-])C7=C6)N43
- H(+) (MNXM1; mnx:PROTON), H, charge 1, SMILES [H+]
- 3-dehydro-D-glucose (MNXM36393; chebi:55402), C6H10O6, charge 0, SMILES O=C1[C@@H](O)C(O)O[C@H](CO)[C@H]1O
- a reduced c-type cytochrome (MNXM731959; metacycM:Cytochromes-C-Reduced), C34H32FeN4O4S2*2, charge -2, SMILES [*]SC(C)C1=C(C)C2=CC3=C(C(C)S[*])C(C)=C4C=C5C(C)=C(CCC(=O)[O-])C6=[N+]5[Fe-2]5(N7C(=CC1=[N+]25)C(C)=C(CCC(=O)[O-])C7=C6)N43
EC numbers: 1.1.2.11 (glucoside 3-dehydrogenase (cytochrome c))

The same reaction in each source database:
- MetaCyc RXN-20683: D-glucopyranose + 2 an oxidized c-type cytochrome => 3-dehydro-D-glucopyranose + 2 a reduced c-type cytochrome + 2 H+
